Organism: Mus musculus
Source: miRTarBase
Content: experimentally tested microRNA to target interactions; genes are those of the organism named

Repressed targets with strong evidence (1):
- Snai1 (snail family zinc finger 1): Luciferase reporter assay (site gccccgggagaaagauguuuacauu); PMID 22227196

microRNA: hsa-miR-30c-5p
